Cob(I)yrinic acid a,c-diamide adenosyltransferase (btuR, b1270, UniProt P0A9H5); also called Cob(I)alamin adenosyltransferase, Corrinoid adenosyltransferase

Organism: Escherichia coli K-12 MG1655
EC: 2.5.1.17
Location: Cytoplasm
General function: Involved in ATP binding
Specific function: Required for both de novo synthesis of the corrin ring for the assimilation of exogenous corrinoids. Participates in the adenosylation of a variety of incomplete and complete corrinoids

Reactions
Cob(I)yrinate a,c diamide + Adenosine triphosphate <=> Adenosyl cobyrinate a,c diamide + Triphosphate
Cobinamide + Adenosine triphosphate => Adenosyl cobinamide + Triphosphate
Cobalamin + Adenosine triphosphate + vitamin B12 => coenzyme B12 + Triphosphate + Polyphosphate
Adenosine triphosphate + Cobalamin + vitamin B12 => Triphosphate + Adenosylcobalamin

Pathways
adenosylcobalamin salvage from cobinamide (PW001884); purine nucleotides de novo biosynthesis (PW000910); purine nucleotides de novo biosynthesis 2 (PW002033)

Metabolites
Adenosine triphosphate; Adenosyl cobinamide; Adenosyl cobyrinate a,c diamide; Adenosylcob(III)yrinic acid a,c-diamide; Adenosylcobalamin; Cob(I)alamin; Cob(I)yrinate a,c diamide; Cobinamide; Hydrogen ion; Polyphosphate; Triphosphate; vitamin B12

Gene Ontology
Function: adenyl nucleotide binding; adenyl ribonucleotide binding; ATP binding; binding; catalytic activity; cob(I)yrinic acid a,c-diamide adenosyltransferase activity; nucleoside binding; purine nucleoside binding; transferase activity; transferase activity, transferring alkyl or aryl (other than methyl) groups
Process: cobalamin biosynthetic process; metabolic process; nitrogen compound metabolic process; porphyrin biosynthetic process; porphyrin metabolic process; tetrapyrrole metabolic process

References
PMID 9097039, PMID 9278503, PMID 16738553, PMID 2644187